Regulon: LBA1472 regulon
Organism: Lactobacillus acidophilus NCFM
Source: RegPrecise 3
Regulator type: Transcription factor
Regulation mode: repressor
Size: 3 genes in 2 operons
Method: comparative genomics reconstruction; positions are relative to the first gene's start codon
Biological process: Sugar utilization
Regulator family: LacI
Regulator locus tag: LBA1472
Regulog: LBA1472 - Lactobacillaceae

Regulated operons:
Operon LBA1471-LBA1470
  Site: ATGTAACCGGTTACAT at -74 (score 6.9)
  LBA1471: Predicted permease, MSF family
  LBA1470: Glycoside hydrolase, superfamily
Operon LBA1472
  Site: ATGTAACCGGTTACAT at -118 (score 6.9)
  LBA1472: Predicted sugar utilization transcriptional regulator, LacI family
